# NCED (NCED9, UniProt Q9M9F5)

Organism: Arabidopsis thaliana
Cofactors: Fe2+
EC: 1.13.11.51

## Function
9-cis-epoxycarotenoid dioxygenase (NCED), located in the chloroplast, catalyzes the third reaction in abscisic acid biosynthesis whereby 9'-cis-neoxanthin is cleaved to form xanthoxin. It requires Fe2+ as a cofactor. In Arabidopsis, NCED is encoded by a multigene family of differentially expressed genes (NCED2, NCED3, NCED6, and NCED9).

## Reactions catalysed
9'-cis-neoxanthin + Oxygen => xanthoxin + C25-allenic-apo-aldehyde